Data on one enzyme class from the literature (BRENDA)
Reaction and mechanism in Methanocaldococcus jannaschii: L-aspartate 4-semialdehyde + 1-deoxy-D-threo-hexo-2,5-diulose 6-phosphate = 2-amino-3,7-dideoxy-D-threo-hept-6-ulosonate + 2,3-dioxopropyl phosphate (possible catalytic residues are Lys184, which is responsible for formation of the Schiff base intermediate, and Asp33 and Tyr153, which are candidates for the general acid/base catalysis, ADHS active site structure, modeling of the DKFP Schiff base intermediate in the active site, overview) [Morar 2007]
Natural substrates and products in Methanocaldococcus jannaschii: L-aspartate semialdehyde + 1-deoxy-D-threo-hexo-2,5-diulose 6-phosphate -> 2-amino-3,7-dideoxy-D-threo-hept-6-ulosonate + 2,3-dioxopropyl phosphate [Samland 2008]; L-aspartate semialdehyde + 1-deoxy-D-threo-hexo-2,5-diulose 6-phosphate -> ? (1-deoxy-D-threo-hexo-2,5-diulose 6-phosphate and L-aspartate semialdehyde are precursors to 3-dehydroquinate, DHQ) [White 2004]; L-aspartate 4-semialdehyde + 1-deoxy-D-threo-hexo-2,5-diulose 6-phosphate -> 2-amino-3,7-dideoxy-D-threo-hept-6-ulosonate + 2,3-dioxopropyl phosphate [Morar 2007]
Substrates and products in Methanocaldococcus jannaschii: MJ0400 acts as an 2-amino-3,7-dideoxy-D-threo-hept-6-ulosonic acid synthase, catalyzing the reaction of L-aspartate semialdehyde and 6-deoxy-5-ketofructose-1-phosphate to 2-amino-3,7-dideoxy-D-threo-hept-6-ulosonic acid, but the recombinant His6-tagged MJ0400 also catalyzes the cleavage of fructose-1,6-bisphosphate to glyceraldehyde-3-phosphate and dihydroxyacetone phosphate, exhibiting fructose-1,6-bisphosphate aldolase, FBP aldolase, activity, EC 4.1.2.13, or the transaldolase reaction with D-fructose-6-phosphate and D-erythose-4-phosphate as substrates. The enzyme shows high substrate specificity for fructose-6-phosphate [Samland 2008]; pyruvate + D-erythrose 4-phosphate -> ? [Samland 2008]; L-aspartate semialdehyde + 1-deoxy-D-threo-hexo-2,5-diulose 6-phosphate -> ? (the MJ0400 gene product catalyzes the transaldolase reaction) [White 2004]; GC-MS analysis of reaction intermediates, overview. The enzyme is active as aldose with erythrose 4-phosphate and pyruvate producing a different stereoisomer from 3-deoxy-D-arabino-2-heptulosonate-7-phosphate [White 2004]
Inhibitors (-) in Methanocaldococcus jannaschii: 4-O-phosphonato-D-erythrose (competitive inhibition of aldolase activity) [Samland 2008]; glycylglycine (slightly inhibiting as buffer at 50 mM) [Samland 2008]
Ki in Methanocaldococcus jannaschii: 0.38 mM for 4-O-phosphonato-D-erythrose (recombinant enzyme, pH 7.5, 50°C) [Samland 2008]
KM in Methanocaldococcus jannaschii: MJ0400-His6 exhibits Michaelis-Menten kinetics in the aldolase reaction [Samland 2008]
Specific activity in Methanocaldococcus jannaschii: 0.033 µmol/min/mg (purified recombinant enzyme, pH 7.5, 50°C, buffer Tris-HCl, HEPES/NaOH, or Na-phosphate) [Samland 2008]
Function in Methanocaldococcus jannaschii: metabolism (the enzyme is involved in both carbon metabolism and amino acid biosynthesis, it catalyzes as transaldolase a step leading to biosynthesis of 3-dehydroquinate, which enters the shikimate pathway, and also shows activity as fructose 1,6-bisphosphate aldolase in carbon metabolism, overview) [Samland 2008]; metabolism (Mj0400 is involved in the biosynthesis of aromatic compounds, including 3-dehydroquinate via an undetermined intermediate and 2-amino-3,7-dideoxy-D-threo-hept-6-ulosonic acid, which is formed by NAD+-dependent Mj1249 from the intermediate compound. Also 4,5-dihydroxy-6-methylpipecolinic acid is formed from the intermediate. Pathway analysis, detailed overview) [White 2004]; evolution (ADH synthase is a member of the class I aldolase superfamily) [Morar 2007]; metabolism (2-amino-3,7-dideoxy-D-threo-hept-6-ulosonic acid synthase, the product of the Mj0400 gene, catalyzes a transaldol reaction between 6-deoxy-5-ketofructose 1-phosphate and L-aspartate semialdehyde to yield 2-amino-3,7-dideoxy-D-threo-hept-6-ulosonic acid, i.e. ADH. Dehydroquinate synthase II, the product of the Mj1249 gene, then catalyzes deamination and cyclization of ADH, resulting in DHQ, which is fed into the canonical pathway) [Morar 2007]
Source tissue in Methanocaldococcus jannaschii: cell culture (optimal growth temperature is 85°C) [Samland 2008]
Subunits in Methanocaldococcus jannaschii: homodecamer (in the crystal structure ADHS forms a decamer. The decamer consists of two doughnut shaped pentamers with D5 symmetry, modeling, overview. The homodecamer contains the active site in the top of the barrel and forms a covalent adduct with a substrate utilizing a strictly conserved lysine residue located on strand beta6 of the barrel) [Morar 2007]; the enzyme monomer contains an (betaalpha)8-barrel structure, a pair of antiparallel strands, beta3a and beta3b, and additional helices that are not part of the (betaalpha)8-barrel fold, overview. The additional helix alpha1a and the pair of antiparallel beta-strands are also part of this interface [Morar 2007]
pH optimum in Methanocaldococcus jannaschii: 7.5 (assay at) [Samland 2008]; 7.2 (assay at) [White 2004]
Temperature optimum in Methanocaldococcus jannaschii: 50 °C (assay at) [Samland 2008]; 60 °C (assay at) [White 2004]
Temperature range in Methanocaldococcus jannaschii: 25-85 °C (10% activity at 25°C, higher activity at 50°C, optimal activity probably at or above the optimal growth temperature of 85°C) [Samland 2008]
Thermal stability in Methanocaldococcus jannaschii: 80 °C (10 mg/ml purified recombinant His6-tagged enzyme, 50 mM Tris-HCl, pH 7.5, 1 mM DTT, half-life is 37 h) [Samland 2008]; 100 °C (10 mg/ml purified recombinant His6-tagged enzyme, 50 mM Tris-HCl, pH 7.5, 1 mM DTT, half-life is 1 h) [Samland 2008]
Crystal structure in Methanocaldococcus jannaschii: purified recombinant detagged ADH synthase in complex with substrate analogue fructose 1,6-bisphosphate, with dihydroxyacetone phosphate, and with native structure-containing copurified ligands, modeled as dihydroxyacetone phosphate and glycerol, vapor diffusion hanging drop method, mixing of 0.002 ml of protein solution containing 20 mg/ml protein in 10 mM Tris, pH 7.5, with 0.002 ml of reservoir solution containing 4-8% 1,4-butanediol and 0.1 M acetate, pH 4.2-4.3, 1-2-days, soaking of crystals in motherliquor with 10 mM ligands, for 1 h, X-ray diffraction structure determination and analysis at 2.6-2.8 A resolution [Morar 2007]
Cloning in Methanocaldococcus jannaschii: gene Mj0400, DNA and amino acid sequence determination and analysis, overexpression of the His6-tagged enzyme in Escherichia coli strain Rosetta2(DE3)pLysS as mainly insoluble protein [Samland 2008]; gene Mj0400, DNA and amino acid sequence determination and analysis, expression in Escherichia coli [White 2004]; gene mj0400, expression of N-terminally His-tagged ADHS in Escherichia coli strain B834-(DE3) [Morar 2007]
Purification in Methanocaldococcus jannaschii: soluble fraction of recombinant His6-tagged MJ0400 from Escherichia coli strain Rosetta(DE3) by nickel affinity chromatography to over 97% purity [Samland 2008]; recombinant enzyme from Escherichia coli by heat treatment and anion exchange chromatography [White 2004]; recombinant His-tagged ADHS from Escherichia coli strain B834-(DE3) by nickel affinity chromatography, cleavage of the tag by thrombin, and further by strepavidin affinity chromatography to eliminate thrombin, followed by gel filtration/ultrafiltration [Morar 2007]

Enzyme: EC 2.2.1.10: 2-amino-3,7-dideoxy-D-threo-hept-6-ulosonate synthase.
Synonyms: ADHS, 2-amino-3,7-dideoxy-D-threo-hept-6-ulosonic acid synthase, ADH synthase, ADHS, MJ0400, More
BRENDA pathways: chorismate metabolism
KEGG pathways: Biosynthesis of secondary metabolites; Phenylalanine, tyrosine and tryptophan biosynthesis
MetaCyc pathways: 3-dehydroquinate biosynthesis II (archaea)
Protein in Methanocaldococcus jannaschii: aroA' (Q57843) (gene mj0400) [Samland 2008, White 2004, Morar 2007]
Names used in Methanocaldococcus jannaschii: 2-amino-3,7-dideoxy-D-threo-hept-6-ulosonic acid synthase [Samland 2008, Morar 2007]; MJ0400 [Samland 2008]; cf. EC 4.1.2.13 [Samland 2008]; ADH synthase [Morar 2007]; ADHS [Morar 2007]

References:
[Samland 2008] Samland, A.K.; Wang, M.; Sprenger, G.A. MJ0400 from Methanocaldococcus jannaschii exhibits fructose-1,6-bisphosphate aldolase activity (2008), FEMS Microbiol. Lett., 281, 36-41.
[White 2004] White, R.H. L-Aspartate semialdehyde and a 6-deoxy-5-ketohexose 1-phosphate are the precursors to the aromatic amino acids in Methanocaldococcus jannaschii (2004), Biochemistry, 43, 7618-7627.
[Morar 2007] Morar, M.; White, R.H.; Ealick, S.E. Structure of 2-amino-3,7-dideoxy-D-threo-hept-6-ulosonic acid synthase, a catalyst in the archaeal pathway for the biosynthesis of aromatic amino acids (2007), Biochemistry, 46, 10562-10571.